dimethyl mercury
Rattus norvegicus, Comparative Toxicogenomics Database, MeSH C073972

Dimethyl mercury results in decreased expression of protein:
- Cyp1a2, Cyp2e1 (PMID 21424224)

Dimethyl mercury results in decreased activity of protein:
- Ache (PMID 20688495)

Dimethyl mercury results in increased activity of protein:
- Gpt (PMID 20688495)

Interactions in context:
- [Zinc co-treated with Selenium co-treated with Acetylcysteine] inhibits the reaction [dimethyl mercury results in decreased activity of ACHE protein] (PMID 20688495)
- [Acetylcysteine co-treated with Zinc co-treated with Selenium] inhibits the reaction [dimethyl mercury results in decreased expression of CYP1A2 protein] (PMID 21424224)
- [Acetylcysteine co-treated with Zinc co-treated with Selenium] inhibits the reaction [dimethyl mercury results in decreased expression of CYP2E1 protein] (PMID 21424224)
- [Zinc co-treated with Selenium co-treated with Acetylcysteine] inhibits the reaction [dimethyl mercury results in increased activity of GPT protein] (PMID 20688495)

Effects on cell and tissue processes:
- dimethyl mercury results in increased cellular response to DNA damage stimulus, in Liver (PMID 20688495)
- dimethyl mercury results in increased cellular response to DNA damage stimulus, in Kidney (PMID 20688495)
- dimethyl mercury results in increased cellular response to DNA damage stimulus, in Brain (PMID 20688495)
- [Zinc co-treated with Selenium co-treated with Acetylcysteine] inhibits the reaction [dimethyl mercury results in increased cellular response to DNA damage stimulus], in Liver (PMID 20688495)
- [Zinc co-treated with Selenium co-treated with Acetylcysteine] inhibits the reaction [dimethyl mercury results in increased cellular response to DNA damage stimulus], in Kidney (PMID 20688495)
- [Zinc co-treated with Selenium co-treated with Acetylcysteine] inhibits the reaction [dimethyl mercury results in increased cellular response to DNA damage stimulus], in Brain (PMID 20688495)
- dimethyl mercury results in decreased glutathione biosynthetic process, in Liver (PMID 20688495)
- dimethyl mercury results in decreased glutathione biosynthetic process, in Kidney (PMID 20688495)
- dimethyl mercury results in decreased glutathione biosynthetic process, in Brain (PMID 20688495)
- [Zinc co-treated with Selenium co-treated with Acetylcysteine] inhibits the reaction [dimethyl mercury results in decreased glutathione biosynthetic process], in Liver (PMID 20688495)
- [Zinc co-treated with Selenium co-treated with Acetylcysteine] inhibits the reaction [dimethyl mercury results in decreased glutathione biosynthetic process], in Kidney (PMID 20688495)
- [Zinc co-treated with Selenium co-treated with Acetylcysteine] inhibits the reaction [dimethyl mercury results in decreased glutathione biosynthetic process], in Brain (PMID 20688495)
- dimethyl mercury results in increased lactate dehydrogenase activity, in Blood (PMID 20688495)
- [Zinc co-treated with Selenium co-treated with Acetylcysteine] inhibits the reaction [dimethyl mercury results in increased lactate dehydrogenase activity], in Blood (PMID 20688495)
- dimethyl mercury results in increased lipid catabolic process, in Liver (PMID 20688495)
- dimethyl mercury results in increased lipid catabolic process, in Kidney (PMID 20688495)
- dimethyl mercury results in increased lipid catabolic process, in Brain (PMID 20688495)
- [Zinc co-treated with Selenium co-treated with Acetylcysteine] inhibits the reaction [dimethyl mercury results in increased lipid catabolic process], in Liver (PMID 20688495)
- [Zinc co-treated with Selenium co-treated with Acetylcysteine] inhibits the reaction [dimethyl mercury results in increased lipid catabolic process], in Kidney (PMID 20688495)
- [Zinc co-treated with Selenium co-treated with Acetylcysteine] inhibits the reaction [dimethyl mercury results in increased lipid catabolic process], in Brain (PMID 20688495)
